Text mining of the figure suggests these Homo sapiens genes: ERBB4, JAK2, SMAD2, SMAD3

Caption: Crosstalk between JAK2-STAT5 and hormone receptors, growth factors, inflammatory cytokines, and integrins. ER, estrogen receptor; ERBB4, epidermal growth factor receptor 4; ERK, extracellular signal-regulated kinase; GR, glucocorticoid receptor; IL-1β R, interleukin-1beta receptor; IL-6 R, interleukin-6 receptor; JAK2, janus kinase 2; MAPK, mitogen-activated protein kinases; PlrR, prolactin receptor; PR, progestinreceptor; Smad2/3, STAT5, signal transducers and activators of transcription 5; TGFR, transforming growth factor receptor; TNFR, tumour necrosis factor receptor.
Paper: Regulation of the JAK2-STAT5 Pathway by Signaling Molecules in the Mammary Gland. Min Tian, et al. Front Cell Dev Biol. 2020;8:604896. PMC7705115, F4
Pathway figure: Crosstalk between JAK2-STAT5 and hormone receptors, growth factors, inflammatory cytokines, and integrins
